Organism: Homo sapiens
Assembly: Heterotetradecamer

Components:
1. TOMM70 (Mitochondrial import receptor subunit TOM70, UniProt O94826), 2 copies
2. TOMM40 (Mitochondrial import receptor subunit TOM40 homolog, UniProt O96008), 2 copies
3. TOMM20 (Mitochondrial import receptor subunit TOM20 homolog, UniProt Q15388), 2 copies
4. TOMM5 (Mitochondrial import receptor subunit TOM5 homolog, UniProt Q8N4H5), 2 copies
5. TOMM6 (Mitochondrial import receptor subunit TOM6 homolog, UniProt Q96B49), 2 copies
6. TOMM22 (Mitochondrial import receptor subunit TOM22 homolog, UniProt Q9NS69), 2 copies
7. TOMM7 (Mitochondrial import receptor subunit TOM7 homolog, UniProt Q9P0U1), 2 copies

Reactome: R-HSA-1252240
PDB structures: 7CK6
EMDB maps: EMD-30382
hu.MAP: huMAP3_05595.1
Evidence: biological system reconstruction evidence based on inference from background scientific knowledge used in manual assertion (ECO:0005547)
References: PMID 18331822, PMID 33083003

Complex: TOM40 mitochondrial outer membrane translocase complex
Complex Portal accession: CPX-6121
Also called: TOM holocomplex; Mitochondrial outer membrane translocase holocomplex; Preprotein translocase of the outer mitochondrial membrane; TOMM40 complex

Translocase in the outer mitochondrial membrane that mediates the import of precursor protein and mediates inset of some resident outer membrane proteins. Most mitochondrial proteins are synthesised in the cytosol, imported into mitochondria, sorted to one of the four sub-mitochondrial compartments, where they function, and attain their functional native conformation, which is often facilitated by assembly into the membrane or a multi-protein complex. When translocation is coupled with that by the TIM23 (CPX-6129) or TIM22 (CPX-6124) complex, the TOM channel can operate as a passive pore to allow passage of the polypeptide segment, which is `pulled' by the TIM complex with the aid of differential membrane potential and/or ATP. When translocation is uncoupled from the inner-membrane translocators, the TOM complex uses both the stop-transfer pathway, which consists of two steps, the first requiring a membrane potential and an ATP-dependent chaperone mHsp70, and a second mechanism involving the folding of an N-terminal domain that has already crossed the outer membrane and can function as a trap in the intermembrane space to drive translocation of the C-terminal part of the protein by a Brownian ratchet mechanism.

Properties: The TOM40 complex contains both alpha-helical and beta-barrel integral membrane proteins.. The beta-barrel TOMM40 protein forms the protein-conducting channel through which preproteins enter. The six other subunits are transmembrane alpha-helices: three receptor proteins (TOMM20, TOMM70, TOMM22) that are involved in preprotein recognition, and three small TOM proteins (TOMM5, TOMM6, TOMM7) that help with complex stability and assembly. The two TOMM22 receptor subunits, located along the TOMM40 dimer interface, connect the TOMM40 pores.TOMM5, TOMM6, TOMM7 surround the outer wall of each TOMM40, The pores each has a diameter of approximately 20A and with a highly negatively charged surface, consisting of 19 beta-strands arranged in a largely anti-parallel fashion. The negative charge of this channel may act to attract positively charged polypeptides, such as pre-sequences, to initiate translocation.

Gene Ontology: TOM complex (GO:0140596); mitochondrial outer membrane (GO:0005741); protein insertion into mitochondrial outer membrane (GO:0045040)